Nob1 (MGI:MGI:1914869)
GO-CAM causal activity model. Organism: Mus musculus.

Annotated activities:
- Nob1 acts causally upstream of or within visual perception [mutant phenotype: PMID 22937111]
- Nob1 acts causally upstream of or within maturation of SSU-rRNA [sequence alignment: PMID 12588997]
- Nob1 acts causally upstream of or within ribosomal small subunit biogenesis [sequence alignment: PMID 12588997]
Other statements:
- Nob1 (located in cytoplasm) [sequence alignment: PMID 12588997]
- Nob1 (located in nucleolus) [sequence alignment: PMID 12588997]
- Nob1 (located in nucleus) [sequence alignment: PMID 12588997]